MNXR174955: oligopeptide-transporting ATPase

Reaction: H(+) [side 1] + beta-homovaline-beta-homoalanine-beta-homoleucine [side 1] + ADP [side 1] + phosphate [side 1] = beta-homovaline-beta-homoalanine-beta-homoleucine [side 2] + ATP [side 1] + H2O [side 1]
Mass and charge balanced. Transport between compartments.
EC numbers: 3.6.3.23 (Transferred entry: 7.4.2.6)

The same reaction in each source database:
- ModelSEED rxn18643 (oligopeptide-transporting ATPase; 3.6.3.23-RXN.ce.metaexp.CPD-13260_CPD-13260; ATP phosphohydrolase (oligopeptide-importing); oligopeptide permease): H2O [inside] + ATP [inside] + beta-homovaline-beta-homoalanine-beta-homoleucine [outside] = ADP [inside] + Phosphate [inside] + H+ [inside] + beta-homovaline-beta-homoalanine-beta-homoleucine [inside]
